(+)-epi-alpha-Bisabolol
KEGG compound C20479
Also called: (2S)-6-Methyl-2-[(1R)-4-methylcyclohex-3-en-1-yl]hept-5-en-2-ol

Properties:
  Formula: C15H26O
  Exact mass: 222.1984
  Mol weight: 222.3663

Reactions:
  trans,trans-Farnesyl diphosphate + H2O <=> (+)-epi-alpha-Bisabolol + Diphosphate (R10274, EC 4.2.3.138)

Pathways:
  Sesquiterpenoid and triterpenoid biosynthesis (map00909)

Classification:
  Lipids > PR  Prenol lipids > PR01 Isoprenoids > PR0103 C15 isoprenoids (sesquiterpenes) > PR010306 Bisabolane sesquiterpenoids
  Phytochemical compounds > Terpenoids > Sesquiterpenoids (C15) > Bisabolanes

Cross-references:
  PubChem: 163312216
